Glucose drain in Arabidopsis thaliana
Subsystem of OptFlux repository model AraGEM, a genome-scale metabolic model of Arabidopsis thaliana. It holds 1 reaction.

- alpha-D-Glucose_c [cytosol] => Glucose_biomass [biomass]. Bc1, no gene assigned.